Organism: Vibrionales
Source: RegPrecise 3
Regulator type: Transcription factor
Regulation mode: repressor
Genomes: Vibrio vulnificus CMCP6 (9 genes); Vibrio parahaemolyticus RIMD 2210633 (8 genes); Vibrio cholerae O1 biovar eltor str. N16961 (7 genes); Photobacterium profundum SS9 (8 genes); Vibrio fischeri ES114 (8 genes); Vibrio angustum S14 (9 genes); Vibrio salmonicida LFI1238 (7 genes); Vibrio shilonii AK1 (8 genes); Vibrio splendidus LGP32 (7 genes); Vibrio harveyi ATCC BAA-1116 (7 genes)
Most common sites: TGCACTAGTTAACTAGTACA, CGCACTAGTTAACTAGTACG, CATACTAGTTTATTAGTACA, TGTACTAGCTAACTAGTTCA, CGTACTATTTAACTAGTTCA, TGTACTAGTTAGCTAGTTCA

Regulated gene orthologs, most conserved first:
- trpE (Anthranilate synthase, aminase component (EC 4.1.3.27)): 10 of 10 genomes (VV1_3064, VP1956, VC1174, PBPRA2486, VF_2602, VAS14_18369, VSAL_I1154, VSAK1_01022, VS_1966, VIBHAR_02758)
- trpD_a (Anthranilate synthase, amidotransferase component (EC 4.1.3.27)): 10 of 10 genomes (VV1_3065, VP1957, VC1173, PBPRA2487, VF_1032, VAS14_18364, VSAL_I1153, VSAK1_01017, VS_1967, VIBHAR_02759)
- trpD_b (Anthranilate phosphoribosyltransferase (EC 2.4.2.18)): 10 of 10 genomes (VV1_3066, VP1958, VC1172, PBPRA2488, VF_1031, VAS14_18359, VSAL_I1152, VSAK1_01012, VS_1968, VIBHAR_02760)
- trpC (Indole-3-glycerol phosphate synthase (EC 4.1.1.48) / Phosphoribosylanthranilate isomerase (EC 5.3.1.24)): 10 of 10 genomes (VV1_3067, VP1959, VC1171, PBPRA2489, VF_1029, VAS14_18354, VSAL_I1151, VSAK1_01007, VS_1969, VIBHAR_02761)
- trpB (Tryptophan synthase beta chain (EC 4.2.1.20)): 10 of 10 genomes (VV1_3068, VP1960, VC1170, PBPRA2490, VF_1028, VAS14_18349, VSAL_I1150, VSAK1_01002, VS_1970, VIBHAR_02762)
- trpA (Tryptophan synthase alpha chain (EC 4.2.1.20)): 10 of 10 genomes (VV1_3069, VP1961, VC1169, PBPRA2491, VF_1027, VAS14_18344, VSAL_I1149, VSAK1_00997, VS_1971, VIBHAR_02763)
- COG0733 (Predicted tryptophan transporter, SNF family): 8 of 10 genomes (VV1_1834, VP2337, VC2283, VF_0660, VSAL_I0762, VSAK1_12140, VS_0706, VIBHAR_03257)
- aroA (5-Enolpyruvylshikimate-3-phosphate synthase (EC 2.5.1.19)): 3 of 10 genomes (PBPRA2452, VAS14_18534, VSAK1_04012)
- tnaB (Tryptophan-specific transport protein): 2 of 10 genomes (VV20855, VAS14_21046)
- aroF2 (2-keto-3-deoxy-D-arabino-heptulosonate-7-phosphate synthase (EC 2.5.1.54)): 2 of 10 genomes (PBPRA2485, VAS14_18374)
- tnaA (Tryptophanase (EC 4.1.99.1)): 1 of 10 genomes (VV20854)
- trpB2 (Tryptophan synthase beta chain like (EC 4.2.1.20)): 1 of 10 genomes (VPA0585)

Regulog: TrpR - Vibrionales
Biological process: Tryptophan biosynthesis
Effector: Tryptophan
Regulator family: TrpR
